Reaction: Amantadine <-> Amantadine (SABIO-RK)

Homo sapiens: enzyme, SLC22A2 (O15244). Source: Human neurons express the polyspecific cation transporter hOCT2, which translocates monoamine neurotransmitters, amantadine, and memantine (PMID 9687576).
  Amantadine => Amantadine; tissue neuron